# PDE4A (phosphodiesterase 4A)

Organism: Homo sapiens
Source: PhosphoSitePlus regulatory sites

Modified sites with a known effect (2):
- S119 phosphorylation: ATSQRREsFLYRSDS | function: enzymatic activity, induced | PMID 15738310
- S145 phosphorylation: ATSQRREsFLYRSDS | function: enzymatic activity, induced | PMID 12023945

Protein type: EC 3.1.4.53; Nucleotide Metabolism - purine; Phosphodiesterase
UniProt: P27815
